LIG3 (Homo sapiens): relations recorded in PhosphoSitePlus

LIG3 has its phosphorylation controlled by CDK1 [PMID 16964243, 17040896, 18187866, 18669648, 19276368, 19413330 and 34 more]; CDK2 [PMID 16964243, 17040896, 18187866, 18669648, 19276368, 19413330 and 34 more].